SH3 domain-containing YSC84-like protein 1
KEGG ortholog K20523
Symbol: SH3YL1

Functional classification
* KEGG Orthology (KO) > Brite Hierarchies > Protein families: genetic information processing > Membrane trafficking
* Membrane trafficking > Others > Actin-binding proteins > Nucleation-promoting factors (NPFs)

Genes in model organisms
* Homo sapiens (human): SH3YL1
* Mus musculus (house mouse): Sh3yl1
* Saccharomyces cerevisiae (budding yeast): LSB3, YSC84
* Arabidopsis thaliana (thale cress): AT1G29800, AT3G43230
* Rattus norvegicus (rat): Sh3yl1
* Danio rerio (zebrafish): sh3yl1
* Schizosaccharomyces pombe (fission yeast): lsb4
* Oryza sativa japonica (Japanese rice): 4328815, 4341271, 4342899, 4343911

References
* Kobayashi M et al. Dock4 forms a complex with SH3YL1 and regulates cancer cell migration. Cell Signal 26:1082-8 (2014) doi:10.1016/j.cellsig.2014.01.027
* Robertson AS et al. The WASP homologue Las17 activates the novel actin-regulatory activity of Ysc84 to promote endocytosis in yeast. Mol Biol Cell 20:1618-28 (2009) doi:10.1091/mbc.E08-09-0982
